One subsystem of Swainston2016 - Reconstruction of human metabolic network (Recon 2.2) (BioModels MODEL1603150001), a genome-scale metabolic model of Homo sapiens: 73 reactions and 22 genes.

1. RE1952, EC 3.3.2.9
   H2O + 5(S),6(S)-epoxy-15(R)-hydroxyeicosatetraenoate <-> 15-epi-lipoxin A4  (cytoplasm)
   Genes: EPHX2
   Evidence: PMID 11323741, 9870464

2. RE1952, EC 3.3.2.9
   H2O + 5(S),6(S)-epoxy-15(R)-hydroxyeicosatetraenoate <-> 15-epi-lipoxin A4  (peroxisome)
   Genes: EPHX2
   Evidence: PMID 11323741, 9870464

3. RE1956, EC 3.3.2.9
   H2O + 5(S),6(S)-epoxy-15(R)-hydroxyeicosatetraenoate <-> 15-epi-lipoxin B4  (cytoplasm)
   Genes: EPHX2
   Evidence: PMID 11323741, 9870464

4. RE1956, EC 3.3.2.9
   H2O + 5(S),6(S)-epoxy-15(R)-hydroxyeicosatetraenoate <-> 15-epi-lipoxin B4  (peroxisome)
   Genes: EPHX2
   Evidence: PMID 11323741, 9870464

5. RE2048, EC 1.13.11.34
   dioxygen + 15(R)-Hydroxy-(5Z,8Z,11Z,13E)-eicosatetraenoate -> H2O + 5(S),6(S)-epoxy-15(R)-hydroxyeicosatetraenoate  (nucleus)
   Genes: ALOX5
   Evidence: PMID 11323741, 9870464

6. RE2048, EC 1.13.11.34
   dioxygen + 15(R)-Hydroxy-(5Z,8Z,11Z,13E)-eicosatetraenoate -> H2O + 5(S),6(S)-epoxy-15(R)-hydroxyeicosatetraenoate  (endoplasmic reticulum)
   Evidence: PMID 11323741, 9870464

7. RE1952, EC 3.3.2.9
   H2O + 5(S),6(S)-epoxy-15(R)-hydroxyeicosatetraenoate <-> 15-epi-lipoxin A4  (endoplasmic reticulum)
   Genes: EPHX1
   Evidence: PMID 11323741, 9870464

8. RE1956, EC 3.3.2.9
   H2O + 5(S),6(S)-epoxy-15(R)-hydroxyeicosatetraenoate <-> 15-epi-lipoxin B4  (endoplasmic reticulum)
   Genes: EPHX1
   Evidence: PMID 11323741, 9870464

9. RE2563
   H2O + 2-arachidonoylglycerol <-> H+ + arachidonate + glycerol  (cytoplasm)
   Evidence: PMID 11585048, 12023533

10. RE3286, EC 1.14.14.1
   dioxygen + arachidonate + FADH2(2-) -> H2O + FAD + 5,6-EET  (cytoplasm)
   Evidence: PMID 8651708

11. RE3287, EC 1.14.14.1
   dioxygen + arachidonate + FADH2(2-) -> H2O + FAD + 11,12-EET  (cytoplasm)
   Evidence: PMID 8651708

12. RE3288, EC 1.14.14.1
   dioxygen + arachidonate + FADH2(2-) -> H2O + FAD + 8,9-EET  (cytoplasm)
   Evidence: PMID 8651708

13. RE3289, EC 1.14.14.1
   dioxygen + arachidonate + FADH2(2-) -> H2O + FAD + 14,15-EET  (cytoplasm)
   Evidence: PMID 8651708

14. RE3033, EC 1.13.11.34
   dioxygen + 15(S)-HPETE(1-) -> hydrogen peroxide + 5(S),6(S)-epoxy-15(S)-hydroxy-7E,9E,11Z,13E-eicosatetraenoic acid anion  (cytoplasm)
   Evidence: PMID 11323741, 9870464

15. RE3038, EC 3.3.2.9
   H2O + 5(S),6(S)-epoxy-15(S)-hydroxy-7E,9E,11Z,13E-eicosatetraenoic acid anion <-> lipoxin B4  (cytoplasm)
   Genes: EPHX2
   Evidence: PMID 11323741, 9870464

16. RE3040, EC 3.3.2.9
   H2O + 5(S),6(S)-epoxy-15(S)-hydroxy-7E,9E,11Z,13E-eicosatetraenoic acid anion <-> lipoxin A4  (cytoplasm)
   Genes: EPHX2
   Evidence: PMID 11323741, 9870464

17. RE3033, EC 1.13.11.34
   dioxygen + 15(S)-HPETE(1-) -> hydrogen peroxide + 5(S),6(S)-epoxy-15(S)-hydroxy-7E,9E,11Z,13E-eicosatetraenoic acid anion  (nucleus)
   Genes: ALOX5
   Evidence: PMID 11323741, 9870464

18. RE3038, EC 3.3.2.9
   H2O + 5(S),6(S)-epoxy-15(S)-hydroxy-7E,9E,11Z,13E-eicosatetraenoic acid anion <-> lipoxin B4  (nucleus)
   Evidence: PMID 11323741, 9870464

19. RE3033, EC 1.13.11.34
   dioxygen + 15(S)-HPETE(1-) -> 5(S),6(S)-epoxy-15(S)-hydroxy-7E,9E,11Z,13E-eicosatetraenoic acid anion + hydrogen peroxide  (endoplasmic reticulum)
   Evidence: PMID 11323741, 9870464

20. RE3038, EC 3.3.2.9
   H2O + 5(S),6(S)-epoxy-15(S)-hydroxy-7E,9E,11Z,13E-eicosatetraenoic acid anion <-> lipoxin B4  (endoplasmic reticulum)
   Genes: EPHX1
   Evidence: PMID 11323741, 9870464

21. RE3040, EC 3.3.2.9
   H2O + 5(S),6(S)-epoxy-15(S)-hydroxy-7E,9E,11Z,13E-eicosatetraenoic acid anion <-> lipoxin A4  (endoplasmic reticulum)
   Genes: EPHX1
   Evidence: PMID 11323741, 9870464

22. RE3036, EC 1.13.11.31
   15(S)-HPETE(1-) <-> 14,15-DiHETE  (cytoplasm)
   Evidence: PMID 10224163

23. RE3044, EC 1.13.11.34
   dioxygen + 2 14,15-DiHETE -> 2 lipoxin B4  (cytoplasm)
   Evidence: PMID 11323741, 9870464

24. RE3036, EC 1.13.11.31
   15(S)-HPETE(1-) <-> 14,15-DiHETE  (nucleus)
   Evidence: PMID 10224163

25. RE3044, EC 1.13.11.34
   dioxygen + 2 14,15-DiHETE -> 2 lipoxin B4  (nucleus)
   Genes: ALOX5
   Evidence: PMID 11323741, 9870464

26. RE3038, EC 3.3.2.9
   H2O + 5(S),6(S)-epoxy-15(S)-hydroxy-7E,9E,11Z,13E-eicosatetraenoic acid anion <-> lipoxin B4  (peroxisome)
   Genes: EPHX2
   Evidence: PMID 11323741, 9870464

27. RE3040, EC 3.3.2.9
   H2O + 5(S),6(S)-epoxy-15(S)-hydroxy-7E,9E,11Z,13E-eicosatetraenoic acid anion <-> lipoxin A4  (peroxisome)
   Genes: EPHX2
   Evidence: PMID 11323741, 9870464

28. RE3041, EC 1.13.11.34
   H+ + dioxygen + NADPH(4-) + leukotriene A4(1-) -> H2O + NADP(3-) + 5(S),6(S)-epoxy-15(S)-hydroxy-7E,9E,11Z,13E-eicosatetraenoic acid anion  (nucleus)
   Genes: ALOX5
   Evidence: PMID 10224163, 11323741, 9870464

29. RE3286, EC 1.14.14.1
   dioxygen + arachidonate + FADH2(2-) -> H2O + FAD + 5,6-EET  (endoplasmic reticulum)
   Genes: (CYP39A1 and POR) or (CYP17A1 and POR)
   Evidence: PMID 8651708

30. RE3287, EC 1.14.14.1
   dioxygen + arachidonate + FADH2(2-) -> H2O + FAD + 11,12-EET  (endoplasmic reticulum)
   Genes: (CYP17A1 and POR) or (CYP1A1 and POR) or (CYP2B6 and POR) or (CYP2E1 and POR) or (CYP7B1 and POR)
   Evidence: PMID 8651708

31. RE3288, EC 1.14.14.1
   dioxygen + arachidonate + FADH2(2-) -> H2O + FAD + 8,9-EET  (endoplasmic reticulum)
   Genes: (CYP17A1 and POR) or (CYP1A1 and POR) or (CYP2B6 and POR) or (CYP2E1 and POR) or (CYP7B1 and POR)
   Evidence: PMID 8651708

32. RE3289, EC 1.14.14.1
   dioxygen + arachidonate + FADH2(2-) -> H2O + FAD + 14,15-EET  (endoplasmic reticulum)
   Genes: (CYP39A1 and POR) or (CYP17A1 and POR) or (CYP1A1 and POR) or (CYP2B6 and POR) or (CYP2E1 and POR) or (CYP7B1 and POR)
   Evidence: PMID 8651708

33. RE3474, EC 1.14.13.30
   dioxygen + H+ + NADPH(4-) + 5(S)-HETE -> H2O + NADP(3-) + 20-hydroxy-5S-HETE  (endoplasmic reticulum)
   Genes: (CYP2B6 and POR) or (CYP4F3 and POR)
   Evidence: PMID 1326548, 7929234

34. RE3475, EC 1.13.11.34
   dioxygen + 2 5(S)-HETE -> 2 5,15-DiHETE  (cytoplasm)
   Evidence: PMID 1326548, 7929234

35. RE3475, EC 1.13.11.34
   dioxygen + 2 5(S)-HETE -> 2 5,15-DiHETE  (nucleus)
   Genes: ALOX5
   Evidence: PMID 1326548, 7929234

36. RE3476, EC 1.1.1.184
   NADP(3-) + 5(S)-HETE <-> H+ + NADPH(4-) + 5-oxo-(6E,8Z,11Z,14Z)-eicosatetraenoic acid  (mitochondrion)
   Genes: DHRS4
   Evidence: PMID 1326548, 7929234

37. RE3526, EC 1.13.11.31
   dioxygen + 2 5-oxo-(6E,8Z,11Z,14Z)-eicosatetraenoic acid -> 2 5-oxo-12(S)-hydroxy-eicosa-6E,8Z,10E,14Z-tetraenoate  (mitochondrion)
   Evidence: PMID 1326548, 7929234

38. RE3470, EC 1.1.1.184
   NADP(3-) + leukotriene B4(1-) <-> H+ + NADPH(4-) + 5-oxo-12(S)-hydroxy-eicosa-6E,8Z,10E,14Z-tetraenoate  (mitochondrion)
   Genes: DHRS4
   Evidence: PMID 1326548, 7929234

39. RE3476, EC 1.1.1.184
   NADP(3-) + 5(S)-HETE <-> H+ + NADPH(4-) + 5-oxo-(6E,8Z,11Z,14Z)-eicosatetraenoic acid  (peroxisome)
   Genes: DHRS4
   Evidence: PMID 1326548, 7929234

40. RE3526, EC 1.13.11.31
   dioxygen + 2 5-oxo-(6E,8Z,11Z,14Z)-eicosatetraenoic acid -> 2 5-oxo-12(S)-hydroxy-eicosa-6E,8Z,10E,14Z-tetraenoate  (peroxisome)
   Evidence: PMID 1326548, 7929234

41. RE3470, EC 1.1.1.184
   NADP(3-) + leukotriene B4(1-) <-> H+ + NADPH(4-) + 5-oxo-12(S)-hydroxy-eicosa-6E,8Z,10E,14Z-tetraenoate  (peroxisome)
   Genes: DHRS4
   Evidence: PMID 1326548, 7929234

42. RE3513, EC 1.13.11.34
   dioxygen + 2 12-hydroxyeicosatetraenoate -> 2 leukotriene B4(1-)  (cytoplasm)
   Evidence: PMID 10224163, 2377602, 9837935

43. RE3470, EC 1.1.1.184
   NADP(3-) + leukotriene B4(1-) <-> H+ + NADPH(4-) + 5-oxo-12(S)-hydroxy-eicosa-6E,8Z,10E,14Z-tetraenoate  (cytoplasm)
   Genes: CBR1 or CBR3
   Evidence: PMID 1326548, 7929234

44. RE3469
   5-oxo-12(S)-hydroxy-eicosa-6E,8Z,10E,14Z-tetraenoate <-> 5-oxo-6-trans-leukotriene B4  (cytoplasm)
   Evidence: PMID 1326548, 7929234

45. RE1954
   H+ + NADPH(4-) + 15-oxo-lipoxin A4 <-> NADP(3-) + 13,14-dihydro-15-oxo-lipoxin A4  (cytoplasm)
   Evidence: PMID 10837478

46. RE3476, EC 1.1.1.184
   NADP(3-) + 5(S)-HETE <-> H+ + NADPH(4-) + 5-oxo-(6E,8Z,11Z,14Z)-eicosatetraenoic acid  (cytoplasm)
   Genes: CBR1 or CBR3
   Evidence: PMID 1326548, 7929234

47. RE3526, EC 1.13.11.31
   dioxygen + 2 5-oxo-(6E,8Z,11Z,14Z)-eicosatetraenoic acid -> 2 5-oxo-12(S)-hydroxy-eicosa-6E,8Z,10E,14Z-tetraenoate  (cytoplasm)
   Genes: ALOX12
   Evidence: PMID 1326548, 7929234

48. RE3041, EC 1.13.11.34
   dioxygen + H+ + NADPH(4-) + leukotriene A4(1-) -> H2O + NADP(3-) + 5(S),6(S)-epoxy-15(S)-hydroxy-7E,9E,11Z,13E-eicosatetraenoic acid anion  (cytoplasm)
   Genes: ALOX12
   Evidence: PMID 10224163, 11323741, 9870464

49. RE3474, EC 1.14.13.30
   dioxygen + H+ + NADPH(4-) + 5(S)-HETE -> H2O + NADP(3-) + 20-hydroxy-5S-HETE  (cytoplasm)
   Evidence: PMID 1326548, 7929234

50. RE3514, EC 1.14.13.30
   dioxygen + H+ + NADPH(4-) + leukotriene B4(1-) -> H2O + NADP(3-) + 20-hydroxy-leukotriene B4  (cytoplasm)
   Evidence: PMID 10224163, 2377602, 9837935

51. RE3518, EC 1.14.13.30
   dioxygen + H+ + NADPH(4-) + (5Z,9E,14Z)-(8xi,11R,12S)-11,12-epoxy-8-hydroxyicosa-5,9,14-trienoate -> H2O + NADP(3-) + 20-OH-hepoxilin A3  (cytoplasm)
   Evidence: PMID 10224163, 2377602, 9837935

52. RE3522, EC 1.14.13.30
   dioxygen + H+ + NADPH(4-) + 12-hydroxyeicosatetraenoate -> H2O + NADP(3-) + 12,20-DiHETE  (cytoplasm)
   Evidence: PMID 3040745

53. RE3513, EC 1.13.11.34
   dioxygen + 2 12-hydroxyeicosatetraenoate -> 2 leukotriene B4(1-)  (nucleus)
   Genes: ALOX5
   Evidence: PMID 10224163, 2377602, 9837935

54. RE3513, EC 1.13.11.34
   dioxygen + 2 12-hydroxyeicosatetraenoate -> 2 leukotriene B4(1-)  (endoplasmic reticulum)
   Evidence: PMID 10224163, 2377602, 9837935

55. RE3514, EC 1.14.13.30
   dioxygen + H+ + NADPH(4-) + leukotriene B4(1-) -> H2O + NADP(3-) + 20-hydroxy-leukotriene B4  (endoplasmic reticulum)
   Genes: (CYP2B6 and POR) or (CYP4F3 and POR)
   Evidence: PMID 10224163, 2377602, 9837935

56. RE3518, EC 1.14.13.30
   dioxygen + H+ + NADPH(4-) + (5Z,9E,14Z)-(8xi,11R,12S)-11,12-epoxy-8-hydroxyicosa-5,9,14-trienoate -> H2O + NADP(3-) + 20-OH-hepoxilin A3  (endoplasmic reticulum)
   Genes: CYP4F2 or CYP4F3 or CYP4F22
   Evidence: PMID 10224163, 2377602, 9837935

57. RE3519, EC 3.3.2.9
   H2O + (5Z,9E,14Z)-(8xi,11R,12S)-11,12-epoxy-8-hydroxyicosa-5,9,14-trienoate <-> (5Z,9E,12S,14Z)-8,11,12-trihydroxyicosa-5,9,14-trienoate  (endoplasmic reticulum)
   Genes: EPHX1
   Evidence: PMID 3942774

58. RE3519, EC 3.3.2.9
   H2O + (5Z,9E,14Z)-(8xi,11R,12S)-11,12-epoxy-8-hydroxyicosa-5,9,14-trienoate <-> (5Z,9E,12S,14Z)-8,11,12-trihydroxyicosa-5,9,14-trienoate  (peroxisome)
   Genes: EPHX2
   Evidence: PMID 3942774

59. RE3520, EC 1.11.1.9
   12(S)-HPETE(1-) <-> (5Z,9E,14Z)-(8xi,11R,12S)-11,12-epoxy-8-hydroxyicosa-5,9,14-trienoate  (cytoplasm)
   Evidence: PMID 10224163, 2377602, 3942774, 9837935

60. RE3519, EC 3.3.2.9
   H2O + (5Z,9E,14Z)-(8xi,11R,12S)-11,12-epoxy-8-hydroxyicosa-5,9,14-trienoate <-> (5Z,9E,12S,14Z)-8,11,12-trihydroxyicosa-5,9,14-trienoate  (cytoplasm)
   Genes: EPHX2
   Evidence: PMID 3942774

61. RE3521, EC 2.5.1.18
   glutathionate(1-) + (5Z,9E,14Z)-(8xi,11R,12S)-11,12-epoxy-8-hydroxyicosa-5,9,14-trienoate <-> hepoxilin A3-C  (cytoplasm)
   Evidence: PMID 9755286

62. RE3520, EC 1.11.1.9
   12(S)-HPETE(1-) <-> (5Z,9E,14Z)-(8xi,11R,12S)-11,12-epoxy-8-hydroxyicosa-5,9,14-trienoate  (extracellular space)
   Evidence: PMID 10224163, 2377602, 3942774, 9837935

63. RE3520, EC 1.11.1.9
   12(S)-HPETE(1-) <-> (5Z,9E,14Z)-(8xi,11R,12S)-11,12-epoxy-8-hydroxyicosa-5,9,14-trienoate  (mitochondrion)
   Evidence: PMID 10224163, 2377602, 3942774, 9837935

64. RE3521, EC 2.5.1.18
   glutathionate(1-) + (5Z,9E,14Z)-(8xi,11R,12S)-11,12-epoxy-8-hydroxyicosa-5,9,14-trienoate <-> hepoxilin A3-C  (mitochondrion)
   Genes: GSTK1 or GSTZ1 or MGST1
   Evidence: PMID 9755286

65. RE3520, EC 1.11.1.9
   12(S)-HPETE(1-) <-> (5Z,9E,14Z)-(8xi,11R,12S)-11,12-epoxy-8-hydroxyicosa-5,9,14-trienoate  (nucleus)
   Evidence: PMID 10224163, 2377602, 3942774, 9837935

66. RE3521, EC 2.5.1.18
   glutathionate(1-) + (5Z,9E,14Z)-(8xi,11R,12S)-11,12-epoxy-8-hydroxyicosa-5,9,14-trienoate <-> hepoxilin A3-C  (endoplasmic reticulum)
   Genes: MGST1 or MGST2 or MGST3
   Evidence: PMID 9755286

67. RE3521, EC 2.5.1.18
   glutathionate(1-) + (5Z,9E,14Z)-(8xi,11R,12S)-11,12-epoxy-8-hydroxyicosa-5,9,14-trienoate <-> hepoxilin A3-C  (peroxisome)
   Genes: GSTK1
   Evidence: PMID 9755286

68. RE3522, EC 1.14.13.30
   dioxygen + H+ + NADPH(4-) + 12-hydroxyeicosatetraenoate -> H2O + NADP(3-) + 12,20-DiHETE  (endoplasmic reticulum)
   Genes: (CYP2B6 and POR) or (CYP4F3 and POR) or (CYP4F22 and POR)
   Evidence: PMID 3040745

69. RE3525, EC 1.13.11.31
   dioxygen + 2 5(S)-HETE -> 2 leukotriene B4(1-)  (cytoplasm)
   Genes: ALOX12
   Evidence: PMID 1326548, 7929234

70. RE3525, EC 1.13.11.31
   dioxygen + 2 5(S)-HETE -> 2 leukotriene B4(1-)  (mitochondrion)
   Evidence: PMID 1326548, 7929234

71. RE3525, EC 1.13.11.31
   dioxygen + 2 5(S)-HETE -> 2 leukotriene B4(1-)  (nucleus)
   Evidence: PMID 1326548, 7929234

72. RE3525, EC 1.13.11.31
   dioxygen + 2 5(S)-HETE -> 2 leukotriene B4(1-)  (endoplasmic reticulum)
   Evidence: PMID 1326548, 7929234

73. RE3525, EC 1.13.11.31
   dioxygen + 2 5(S)-HETE -> 2 leukotriene B4(1-)  (peroxisome)
   Evidence: PMID 1326548, 7929234

Subsystem: Arachidonic acid metabolism